Operon: yigGF
Species: Escherichia coli K-12 MG1655
Database: RegulonDB 14.5
Location: 4002419-4003193, reverse strand
Promoter sequences: the transcription start is the capital letter

Genes in order:
1. yigG (b3818): inner membrane protein YigG
2. yigF (b3817): DUF2628 domain-containing protein YigF

Transcription units:
- yigG, yigF. Weak evidence.
